Organisms with evidence: Catharanthus roseus, Eustoma exaltatum russellianum, Petunia x hybrida
Source: MetaCyc

Reaction steps:
1. (+)-dihydrokaempferol + a reduced [NADPH-hemoprotein reductase] + oxygen => (+)-taxifolin + an oxidized [NADPH-hemoprotein reductase] + H2O + H+ (EC 1.14.14.82)
   enzyme: (+)-dihydrokaempferol 3'-hydroxylase [Catharanthus roseus], encoded by CYP75A8 (Q9ZRY0)
   enzyme: dihydrokaempferol,NADPH:oxygen oxidoreductase (3-hydroxylating) [Arabidopsis thaliana], encoded by CYP75B1 (At5g07990)
   enzyme: flavonoid 3'-hydroxylase, gene not recorded
   enzyme: flavonoid 3'-hydroxylase [Petunia x hybrida], encoded by Ht1
2. (+)-taxifolin + oxygen + a reduced [NADPH-hemoprotein reductase] => (+)-dihydromyricetin + an oxidized [NADPH-hemoprotein reductase] + H2O (EC 1.14.13)
   enzyme: (+)-taxifolin 5'-hydroxylase [Catharanthus roseus], encoded by CYP75A8 (Q9ZRY0)
3. (+)-dihydromyricetin + 2-oxoglutarate + oxygen => myricetin + succinate + CO2 + H2O (EC 1.14.20.6)
   no enzyme is linked to this step in the database
4. S-adenosyl-L-methionine + myricetin => H+ + laricitrin + S-adenosyl-L-homocysteine (EC 2.1.1.267)
   enzyme: myricetin 3'-O-methyltransferase [Mesembryanthemum crystallinum], encoded by PFOMT (Q6YI95); activated by Zn2+, Ca2+, Co2+, Mg2+; inhibited by Cu2+
   enzyme: myricetin 3'-O-methyltransferase [Oryza sativa], encoded by ROMT-9 (Os08g0157500)
   enzyme: myricetin 3'-O-methyltransferase [Oryza sativa], encoded by ROMT-15 (Os08g0498100); cofactors: Mg2+
   enzyme: myricetin 3'-O-methyltransferase [Solanum habrochaites], encoded by MOMT1 (F2YTN4)
   enzyme: myricetin O-methyltransferase [Catharanthus roseus], encoded by CrOMT2 (Q8GSN1)
5. S-adenosyl-L-methionine + laricitrin => syringetin + S-adenosyl-L-homocysteine + H+ (EC 2.1.1.267)
   enzyme: laricitrin 5'-O-methyltransferase [Solanum habrochaites], encoded by MOMT1 (F2YTN4)
   enzyme: laricitrin 5'-O-methyltransferase [Oryza sativa], encoded by ROMT-15 (Os08g0498100); cofactors: Mg2+
   enzyme: laricitrin 5'-O-methyltransferase [Mesembryanthemum crystallinum], encoded by PFOMT (Q6YI95); activated by Zn2+, Ca2+, Co2+, Mg2+; inhibited by Cu2+
   enzyme: laricitrin O-methyltransferase [Catharanthus roseus], encoded by CrOMT2 (Q8GSN1)

Genes (8): CYP75A8, CYP75B1, Ht1, PFOMT, ROMT-9, ROMT-15, MOMT1, CrOMT2

Pathway name: syringetin biosynthesis

Identifier: PWY-5391
Pathway class: Flavonol Biosynthesis
Linked pathways: (+)-dihydrokaempferol -> flavonol biosynthesis
Expected taxonomic range: Spermatophyta
References: PMID 10504566, 12482447, 16556978, 15806302, 10476065, 10856635, 12620339, 12782296, 17002441, 1367884, 3128399, 9251891, 10567704, 14690384

Summary:
General Background

The 3',5'-methylated flavonol syringetin and its precursor myricetin has been found throughout the plant kingdom (e.g. [PMID 1367884] [PMID 10856635] [PMID 14690384] [PMID 15806302] but as for many other flavonoids the glycosylated derivatives occur more frequently than their aglycons [Wollenweber94] [Williams94].

The occurrence of laricitrin, the 3'-monomethylated derivative of myricetin and direct precursor for syringetin has been verified during metabolic profiling in plants [PMID 17002441]. That demonstrates the existence of that compound (and its glucosides) on its own, indicating that laricitrin is not merely a transient intermediate of the pathway as assumed earlier. The pharmaceutical importance for human health has been demonstrated for many flavonols (for example pinobanksin biosynthesis, kaempferol glycoside biosynthesis (Arabidopsis), rutin biosynthesis). Similar reports exist with regard to myricetin and its methylated derivatives. The therapeutic potential of these compounds are considerable, as antioxidants as well as their use as anti-inflammatory, antiartherosclerotic and antithrombotic agents that have been revealed in related animal research (reviewed by [PMID 9251891]). Moreover, myricetin was found to reduce the danger of skin cancer, indicating its usefulness as an anticarcinogen [PMID 3128399].

About This Pathway

The enzymatic step(s) representing the entry towards the biosynthetic route of syringetin are catalyzed by enzymes that form the intermediate dihydromyricetin. That is the first flavonol bearing three hydroxyl groups on the flavonoid B-ring. Dihydromyricetin is the branch point flavonol that is central to both the formation of syringetin and the biosynthesis of corresponding anthocyanins such as delphinidin (see anthocyanin biosynthesis (delphinidin 3-O-glucoside)) and derivatives thereof (e.g. petunidin, hirsutin, ternatin). The enzymes catalyzing the formation of dihydromyrecetin are cytochrome P450 dependent monooxygenases that either introduce two hydroxyl groups to dihydrokaempferol (flavonoid 3',5'-hydroxylases)(e.g. [PMID 10476065]) or form that compound using the successive interconnection of flavonoid 3'-hydroxylase (e.g. [PMID 10504566]) and flavonoid 3',5'-hydroxylase (e.g. [PMID 10567704]) via dihydroquercetin.

The 2-oxoglutarate dependent flavonol synthase catalyzing the formation of flavonols from dihydroflavonols (EC 1.14.11.23) have been found in several plants [PMID 16556978] [PMID 12620339] [PMID 12782296] however the specific conversion of dihyromyricetin to myricetin remains to be corroborated.

The final step in the pathway, the 3'- and 5'-O-methylation forming laricitrin and syringetin, respectively is carried out by a unique O-methyltransferase (CrOMT2) that catalyzes two consecutive methylation steps on the same substrate. It was demonstrated that dihydromyricetin was also a suitable substrate for this enzyme. The methylation pattern corresponds to the glycosides and anthocyanins found in Catharanthus roseus which supports the involvement of CrOMT2 in their biosynthesis [PMID 12482447].
